TEAD1
Organism: Homo sapiens
Identifier: P28347
Protein name: Transcriptional enhancer factor TEF-1

Regulation collected from pathway and interaction resources:
YAP1 (Transcriptional coactivator YAP1) activates TEAD1 [BioGRID, HINT, HPRD, IntAct, KEGG, SIGNOR; PMID 30417565, 20123905, 22863277, 24581491, 24882516, 25384421, 25751140, 25796446, 26258633, 29891922, 30640473, 30903741, 11358867, 23431053]
WWTR1 (WW domain-containing transcription regulator protein 1) activates TEAD1 [HINT, HuRI, SIGNOR; PMID 33961781, 23431053]
PRKACA (cAMP-dependent protein kinase catalytic subunit alpha) acts on TEAD1 [phosphoELM; PMID 10931933]
Signalling regulators without a cited paper, each activates TEAD1: AKT1 [Wang]
AR (Androgen receptor) regulates transcription of TEAD1 [HTRIdb; PMID 20610535]
E2F4 (Transcription factor E2F4) regulates transcription of TEAD1 [HTRIdb; PMID 17531812]
YAP1 (Transcriptional coactivator YAP1) induces transcription of TEAD1 [GOA; PMID 20123905]
Transcription factors without a cited paper, each regulates transcription of TEAD1: ATF1 [HOCOMOCO, ReMap, RegNetwork, TRED, DoRothEA confidence B]
Small molecules without a cited paper, each acts on TEAD1: 5743 [CancerDrugsDB]
Phosphorylation at Ser102 by PRKACA [KEA; PMID 10931933]
Binding partners, no direction known: MYH7 [HINT, HPRD; PMID 12861002, 8253797]; SRF [HPRD, Lit-BM-17; PMID 11136726, 12061776]; TBP [HPRD, SPIKE; PMID 8423815]; TEAD1 [HINT, HPRD; PMID 20123905, 25384421, 27016204, 30903741, 33415007, 35763499, 37748190, 8423815]; VGLL1 [HPRD, Lit-BM-17; PMID 10518497]; VGLL4 [HINT, HPRD, Lit-BM-17; PMID 15140898, 33961781, 26186194]

Intercellular roles and location: intracellular